Organism: Arabidopsis thaliana
Source: AraCyc PMN 17

Steps:
1. L-alanine + 2-oxoglutarate <=> pyruvate + L-glutamate (EC 2.6.1.2)
   enzyme: alanine:2-oxoglutarate aminotransferase, encoded by AOAT1 (AT1G23310); located in peroxisome; evidence: PMID 12631323, 12529529. Note: AOAT1 (GGAT1) is peroxisomal located. Knock-out plants have reduced activity of AOAT, GPAT (glutamate:pyruvate aminotransferase), AGAT (alanine:glyoxylate aminotransferase) and GGAT (glutamate:glyoxylate aminotransferase). The GGAT and AGAT activities were reduced most drastically. These indicate AOAT1 is primarily involved in photorespiration[PMID 12631323]. Similary, AOAT2 (GGAT2), which is predicted to be located in the peroxisome, is likely involved in photorespiration. In vitro assay of the recombinant proteins indicated that GGAT1 and GGAT2 have four aminotransferase activities, namely GGAT, AGAT, GPAT and AOAT. The two recombinant proteins exhibited very similar Km values towards amino acid substrates glutamate and alanine, as well as the oxoacid substrates glyoxylate, pyruvate and 2-oxoglutarate[PMID 12529529].
   enzyme: alanine transaminase, encoded by AOAT1 (AT1G23310); located in peroxisome; evidence: PMID 12631323, 12529529. Note: AOAT1 (GGAT1) is peroxisomal located. Knock-out plants have reduced activity of AOAT, GPAT (glutamate:pyruvate aminotransferase), AGAT (alanine:glyoxylate aminotransferase) and GGAT (glutamate:glyoxylate aminotransferase). The GGAT and AGAT activities were reduced most drastically. These indicate AOAT1 is primarily involved in photorespiration[PMID 12631323]. Similary, AOAT2 (GGAT2), which is predicted to be located in the peroxisome, is likely involved in photorespiration. In vitro assay of the recombinant proteins indicated that GGAT1 and GGAT2 have four aminotransferase activities, namely GGAT, AGAT, GPAT and AOAT. The two recombinant proteins exhibited very similar Km values towards amino acid substrates glutamate and alanine, as well as the oxoacid substrates glyoxylate, pyruvate and 2-oxoglutarate[PMID 12529529].
   enzyme: alanine transaminase, encoded by AT1G17300, AT1G72330
   enzyme: L-alanine:2-oxoglutarate aminotransferase, encoded by TAA1 (AT1G70560); evidence: PMID 18394996, 18394997. Note: The TAA1 protein is involved in the formation of indole-3-pyruvate, a precursor to indole-3-acetate (IAA), a biologically important auxin that acts as a phytohormone in many plant species [PMID 18394996, 18394997, 15749753]. In vitro assays reveal that this pyridoxal 5'-phosphate (PLP)-dependent aminotransferase can act on a number of different L-amino acids, including L-phenylalaine, L-tyrosine, L-leucine, L-alanine, L-methionine, and L-glutamine using either pyruvate or 2-oxoglutarate as a cosubstrate [PMID 18394996]. However, enzymatic assays, in silico docking experiments, and mutant phenotypic analyses all suggest that L-tryptophan is the in vivo substrate for this enzyme [PMID 18394996, 18394997]. TAA1 has a Km of 0.29 mM and a Vmax of 12.9 μM/min when tested with L-tryptophan and pyruvate [PMID 18394996]. It is unclear whether pyruvate or 2-oxoglutarate is the more biologically relevant cosubstrate for this enzyme. The gene encoding this protein was identified in screens for shade avoidance mutants [PMID 18394996] and mutants with a weak ethylene insensitivity [PMID 18394997] suggesting that the auxin synthesized through a TAA1-mediated pathway is particularly important for the responses to specific environmental and hormonal stimuli. In addition, normal developmental processes, such as embryogenesis, that require proper auxin levels, are disrupted when TAA1 and one or more of its closely related family members (i.e. TAR1 and TAR2) are knocked-out in Arabidopsis plants [PMID 18394997]. This enzyme activity appears to be widely distributed in the plant kingdom, based on the ability of enzymatic extracts from 30 different species distributed among 16 families, to catalyze the formation of IPA in a transaminase reaction. Three species of algae also have this activity.
   enzyme: alanine:2-oxoglutarate aminotransferase, encoded by AOAT2 (AT1G70580); located in peroxisome; evidence: PMID 12529529. Note: In vitro assay of the recombinant proteins indicated that GGAT1 and GGAT2 have four aminotransferase activities, namely GGAT, AGAT, GPAT and AOAT. The two recombinant proteins exhibited very similar Km values towards amino acid substrates glutamate and alanine, as well as the oxoacid substrates glyoxylate, pyruvate and 2-oxoglutarate[PMID 12529529]. AOAT2 (GGAT2), which is predicted to be located in the peroxisome, is likely involved in photorespiration.
   enzyme: alanine transaminase, encoded by AOAT2 (AT1G70580); located in peroxisome; evidence: PMID 12529529. Note: In vitro assay of the recombinant proteins indicated that GGAT1 and GGAT2 have four aminotransferase activities, namely GGAT, AGAT, GPAT and AOAT. The two recombinant proteins exhibited very similar Km values towards amino acid substrates glutamate and alanine, as well as the oxoacid substrates glyoxylate, pyruvate and 2-oxoglutarate[PMID 12529529]. AOAT2 (GGAT2), which is predicted to be located in the peroxisome, is likely involved in photorespiration.
   enzyme: alanine transaminase, encoded by AOAT4 (AT1G17290); located in cytosol; evidence: PMID 17319845. Note: Expression of AlaAT1 and AlaAT2 (AOAT4 and AOAT3, respectively) are induced under hypoxic conditions, oxygen stress. Comparison of the AlaAT1 knock-out mutants with wild type plants for alanine concentration changes over hypoxic stress and the subsequent recovery indicated that AlaAT1 is primarily involved in alanine breakdown during recovery from low oxygen stress. Alanine biosynthesis under hypoxia does not require AlaAT1 activity.
2. L-glutamate + H2O + NAD+ <=> 2-oxoglutarate + ammonium + NADH + H+ (EC 1.4.1.2)
   enzyme: glutamate dehydrogenase (NADH-dependent), encoded by AT5G07440.1
3. pyruvate + NADH + H+ <=> (R)-lactate + NAD+ (EC 1.1.1.28)
   enzyme: D-lactate dehydrogenase, encoded by AT2G45630
   follows step 1

Genes (10): GGT1, AT1G17300, TAA1, AOAT2, ALAAT2, AlaAT1, GDH2, AT2G45630, GDH3, GDH1

Pathway name: L-alanine degradation II (to D-lactate)

Identifier: ALACAT2-PWY
Pathway class: L-alanine Degradation

Summary:
Supporting evidence for this pathway in Arabidopsis thaliana col: This pathway is on the list of Common Viridiplantae Pathways (CVP) generated for the COMET project, which includes pathways that are thought to be present in all or most Viridiplantae species including algae. All UPP pathways are automatically imported into databases regardless of Pathologic predictions. Summary from MetaCyc: Some anaerobic bacteria can ferment amino acids. Clostridium propionicum can ferment L-alanine as shown in this pathway and the associated pathway link. The amino group of L-alanine is transferred to 2-oxoglutarate, resulting in the formation of pyruvate and L-glutamate. 2-oxoglutarate is regenerated by NAD-dependent glutamate dehydrogenase, producing ammonia. pyruvate is reduced to (R)-lactate ((R)-lactate), which is subsequently reduced to propanoate. Pyruvate can also be oxidized to acetate and CO2 [PMID 6586495, 12603323, 11784332]. For information about the full pathway, see superpathway of L-alanine fermentation (Stickland reaction).
